# Receptor tyrosine-protein kinase erbB-2 (gene ERBB2, UniProt P04626, HMDBP01473, locus 17q11.2-q12|17q21.1); also called CD340 antigen, MLN 19, Metastatic lymph node gene 19 protein, Proto-oncogene Neu, Proto-oncogene c-ErbB-2, Tyrosine kinase-type cell surface receptor HER2, p185erbB2

Organism: Homo sapiens
Type: enzyme
EC: 2.7.10.1
Location: Nucleus; Isoform 3:Cytoplasm
General function: Involved in transmembrane receptor protein tyrosine kinase activity
Specific function: Essential component of a neuregulin-receptor complex, although neuregulins do not interact with it alone. GP30 is a potential ligand for this receptor. Binds to the 5'-TCAAATTC-3' sequence in the MT-CO2 promoter and activates its transcription
Domains: Pkinase_Tyr (PF07714), Furin-like (PF00757), Recep_L_domain (PF01030)

## Pathways
Joubert syndrome (SMP00582); Phosphatidylinositol Phosphate Metabolism (SMP00463)

## Associated metabolites
Adenosine triphosphate; ADP; Lapatinib (PMID 14737100, 14751502, 14967461, 15163842, 15374980, 14633707, 12214266, 20658522, 16894399, 20110044, 18803986, 11752352)

## Gene Ontology
Component: integral to membrane; intrinsic to membrane; membrane part; membrane; cell part
Function: binding; receptor signaling protein tyrosine kinase activity; transmembrane receptor protein tyrosine kinase activity; protein tyrosine kinase activity; protein kinase activity; catalytic activity; atp binding; adenyl ribonucleotide binding; adenyl nucleotide binding; purine nucleoside binding; transferase activity; protein binding; transferase activity, transferring phosphorus-containing groups; nucleoside binding; kinase activity
Process: cell surface receptor linked signaling pathway; metabolic process; transmembrane receptor protein tyrosine kinase signaling pathway; enzyme linked receptor protein signaling pathway; peptidyl-tyrosine phosphorylation; protein amino acid phosphorylation; phosphorylation; signaling pathway; signaling; phosphate metabolic process; phosphorus metabolic process; cellular metabolic process

## References
PMID 15489334, PMID 18669648, PMID 18691976, PMID 17081983, PMID 18083107, PMID 17389395, PMID 17344846, PMID 12939402, PMID 10805725, PMID 3003577, PMID 2999974, PMID 3039351, PMID 2995967, PMID 2992089, PMID 8104414, PMID 15380516, PMID 15210733, PMID 15156151, PMID 16794579, PMID 10593938, PMID 12610629, PMID 8095488, PMID 15457249